One subsystem of Haiman2020 - Pyruvate Kinase Regulatory Model of Erythrocyte Glycolysis (BioModels MODEL2012150002), a genome-scale metabolic model of an unnamed organism: 10 reactions.

1. pyk_R0-adp binding
   ADP + PYK (pyk_R0_c) ⇌ PYK-adp complex  (cytosol)

2. pyk_R0_P-adp binding
   ADP + PYK-pep complex ⇌ PYK-adp-pep complex  (cytosol)

3. pyk_R1-adp binding
   ADP + PYK-fdp complex (pyk_R1_c) ⇌ PYK-adp-fdp complex (pyk_R1_A_c)  (cytosol)

4. pyk_R1_P-adp binding
   ADP + PYK-pep-fdp complex (pyk_R1_P_c) ⇌ PYK-adp-pep-fdp complex (pyk_R1_AP_c)  (cytosol)

5. pyk_R2-adp binding
   ADP + PYK-fdp complex (pyk_R2_c) ⇌ PYK-adp-fdp complex (pyk_R2_A_c)  (cytosol)

6. pyk_R2_P-adp binding
   ADP + PYK-pep-fdp complex (pyk_R2_P_c) ⇌ PYK-adp-pep-fdp complex (pyk_R2_AP_c)  (cytosol)

7. pyk_R3-adp binding
   ADP + PYK-fdp complex (pyk_R3_c) ⇌ PYK-adp-fdp complex (pyk_R3_A_c)  (cytosol)

8. pyk_R3_P-adp binding
   ADP + PYK-pep-fdp complex (pyk_R3_P_c) ⇌ PYK-adp-pep-fdp complex (pyk_R3_AP_c)  (cytosol)

9. pyk_R4-adp binding
   ADP + PYK-fdp complex (pyk_R4_c) ⇌ PYK-adp-fdp complex (pyk_R4_A_c)  (cytosol)

10. pyk_R4_P-adp binding
   ADP + PYK-pep-fdp complex (pyk_R4_P_c) ⇌ PYK-adp-pep-fdp complex (pyk_R4_AP_c)  (cytosol)

Subsystem: PYK adp c binding